pathway: Phosphonate and phosphinate metabolism

ModelSEED model template for mycobacteria. Each reaction is followed by the functional roles that bring it into a model.

H2O + Fosfonet <=> Phosphate + Acetate + H+ (rxn00228; conditional)
  requires: phosphonoacetate hydrolase (EC 3.11.1.2)
CTP + 2-Trimethylaminoethylphosphonate <=> PPi + CMP-2-trimethylaminoethylphosphonate (rxn01885; conditional)
CTP + Ciliatine <=> PPi + CMPciliatine (rxn02961; conditional)
H2O2 + Ciliatine <=> Phosphate + H+ + Aminoethanol (rxn02962; conditional)
Acetyl-CoA + Demethylphosphinothricin <=> CoA + H+ + N-Adpt (rxn14043; gapfilling)
H2O + 3 ATP + 2 L-Alanine + N-Adpt <=> 3 PPi + 3 AMP + 3 H+ + N-Acetyldemethylphosphinothricin tripeptide (rxn13979; gapfilling)
NADH + O2 + H+ + 2-Hydroxypropylphosphonate => 2 H2O + NAD + Fosfomycin (rxn15827; gapfilling)
Demethylphosphinothricin => 4-(Hydroxyphosphinyl)-2-oxobutyric acid (rxn15832; gapfilling)
4-(Hydroxyphosphinyl)-2-oxobutyric acid => 2-Phosphinomethylmalate (rxn15843; gapfilling)
FR 900098 => 2-Oxo-4-phosphonobutanoate (rxn15837; gapfilling)
3-Phosphonopyruvate <=> 2-Oxo-4-phosphonobutanoate (rxn15836; gapfilling)
Phosphoenolpyruvate + H+ <=> 3-Phosphonopyruvate (rxn00462; conditional)
Phosphonoacetaldehyde => Rhizocticin B (rxn15838; gapfilling)
H2O + Phosphonoacetaldehyde => Phosphate + H+ + Acetaldehyde (rxn00537; conditional)
  requires: Phosphonoacetaldehyde hydrolase (EC 3.11.1.1)
Phosphonoacetaldehyde => Rhizocticin A (rxn15839; gapfilling)
NADPH + H+ + Phosphonoacetaldehyde <=> NADP + 2-Hydroxyethylphosphonate (rxn15826; gapfilling)
2-Hydroxyethylphosphonate <=> Hydroxymethylphosphonate (rxn15828; gapfilling)
Hydroxymethylphosphonate => 3 H+ + Formylphosphonate (rxn15829; gapfilling)
Formylphosphonate => Foscarnet (rxn15830; gapfilling)
Phosphonoacetaldehyde => Rhizocticin C (rxn15840; gapfilling)
Pyruvate + Ciliatine <=> L-Alanine + Phosphonoacetaldehyde (rxn02900; conditional)
  requires: 2-aminoethylphosphonate:pyruvate aminotransferase (EC 2.6.1.37)
NAD + 2-Hydroxyethylphosphonate <=> NADH + H+ + Phosphonoacetaldehyde (rxn16322; gapfilling)
Phosphonoacetaldehyde => Rhizocticin D (rxn15841; gapfilling)
3-Phosphoglycerate + Phosphonoformyl-CMP <=> Phosphate + CMP + H+ + Carboxyphosphonoenolpyruvate (rxn15842; gapfilling)
H2O + 5-phospho-alpha-D-ribosyl 1,2-cyclic phosphate => H+ + Ribose 1,5-bisphosphate (rxn26447; gapfilling)
ATP + MePn => Adenine + RPnTP (rxn26456; gapfilling)
H2O + RPnTP => PPi + H+ + PRPn (rxn26457; gapfilling)
L-Glutamate + 3-Phosphonopyruvate <=> 2-Oxoglutarate + Phosphonoalanine (rxn02844; conditional)
H+ + 3-Phosphonopyruvate <=> CO2 + Phosphonoacetaldehyde (rxn02845; conditional)
H2O + 3-Phosphonopyruvate <=> Phosphate + Pyruvate + H+ (rxn11734; conditional)
O2 + 2-Hydroxyethylphosphonate => Formate + H+ + Hydroxymethylphosphonate (rxn21140; gapfilling)